1,2-di-(9Z-octadecenoyl)-sn-glycero-3-cytidine-5'-diphosphate (cpd41420) in ModelSEED biochemistry

formula C48H83N3O15P2, charge -2; SMILES CCCCCCCC/C=C\CCCCCCCC(=O)OC[C@H](COP(=O)([O-])OP(=O)([O-])OC[C@H]1O[C@@H](n2ccc(N)nc2=O)[C@H](O)[C@@H]1O)OC(=O)CCCCCCC/C=C\CCCCCCCC; InChIKey WVVFFOKRFKIBHD-RFROFZNGSA-L

Synonyms: 5'-O-[({[(2R)-2,3-bis{[(9Z)-octadec-9-enoyl]oxy}propoxy]phosphinato}oxy)phosphinato]cytidine

ChEBI 85356

Formed in:
- CTP + H+ + 1,2-(9Z-octadecenoyl)-sn-glycero-3-phosphate <=> PPi + 1,2-di-(9Z-octadecenoyl)-sn-glycero-3-cytidine-5'-diphosphate (rxn52137)
Consumed in:
- Inositol 3-phosphate + 1,2-di-(9Z-octadecenoyl)-sn-glycero-3-cytidine-5'-diphosphate <=> CMP + H+ + 1,2-di-(9Z-octadecenoyl)-sn-glycero-3-phospho-(1D-myo-inositol-3-phosphate) (rxn55008)